Compound: 2-Aminophenoxazin-3-one
KEGG compound C02161
Also called: 3-Aminophenoxazone; Isophenoxazine

## Properties
  Formula: C12H8N2O2
  Exact mass: 212.0586
  Mol weight: 212.20

## Reactions
  4 2-Aminophenol + 3 Oxygen <=> 2 2-Aminophenoxazin-3-one + 6 H2O (R00074, EC 1.10.3.4)
  2 6-Iminocyclohexa-2,4-dienone + Acceptor <=> 2-Aminophenoxazin-3-one + Reduced acceptor (R08763, EC 1.10.3.4)

## Pathways
  Tryptophan metabolism (map00380)
  Metabolic pathways (map01100)

## Cross-references
  CAS: 1916-59-2
  PubChem: 5237
  KNApSAcK: C00018683
